Glycogen degradation in Pectobacterium carotovorum subsp. carotovorum (strain PC1)

Class: Glycan degradation

Member: Glycogen debranching enzyme, gene glgX (PC1_3936), UniProt C6DH78, EC 3.2.1.196
  Hydrolysis of (1->6)-alpha-D-glucosidic linkages to branches with degrees of polymerization of three or four glucose residues in limit dextrin.
  Evidence for the pathway: by sequence model
